Pathway figure: Complement System in Alzheimer’s Disease
Paper: Complement System in Alzheimer’s Disease. Akash Shah, et al. Int J Mol Sci. 2021 Dec;22(24):13647. PMC8705098, F2
Possible Homo sapiens genes, matched automatically to the figure's text: C4B, C3, AN
Possible Mus musculus genes, matched automatically to the figure's text: C4b, H20, C3, Tag, cir, It, Ad

Caption: The complement system consists of more than 40 soluble or membrane-bound proteins, and is activated via classical, lectin or alternative pathway. The classical pathway is activated by Aβ andp-tau. Apoptotic cells and antigen-antibody complexes interact with C1q (complexed with C1r2 and C1s2). C1s then cleaves C4 and C2 and ultimately leading to the formation of C3 convertase C4b2b. The lectin pathway is activated by mannan-binding lectin (MBL) and ficolin, which then recruits MASPs (MBL-associated serine proteases) to cleave C2 and C4, yielding C3 convertase, C4b2b. The alternative pathway is an amplification loop and is also initiated by hydrolysis of C3 to C3(H2O) which leads to the formation of C3 convertase, C3bBb. All three pathways lead to formation of C5 convertase (classical and lectin: C4b2b3b; alternative: C3bBb3b) generating C5b which binds to C6, C7, C8, and C9 to form a cell lysing membrane attack complex (MAC). Some of the mechanisms of complement activation in AD are shown in the blue boxes.
